One subsystem of Sco-GEM, a genome-scale metabolic model of Streptomyces coelicolor A3(2): 1 reaction and 1 gene.
The model file names no subsystems; reactions are grouped by the subsystem or pathway that their identifiers have in BiGG, VMH, KEGG or MetaCyc, so a group may be only a fragment of its pathway.

- Undecaprenyl phosphate + UDPglucose → alpha-D-glucopyranosyl-diphosphoundecaprenol + UMP in the cytoplasm. undecaprenyl-phosphate glucose phosphotransferase (EC 2.7.8.31), encoded by G_SCO2707 [SCO2707].

Subsystem: xanthan biosynthesis